Glycogenosis, Type IA. Von Gierke Disease (SMP0000581, PW000557)

Organism: Homo sapiens
Category: Metabolite Pathway / Disease

Summary:
Glycogenosis, Type IA, also called Von Gierke Disease, is a rare inborn error of metabolism (IEM) and autosomal recessive disorder and caused by a defective glucose-6-phosphatase. Glucose-6-phosphatase catalyzes the conversion of glucose 6-phosphate into D-glucose and conversion of D-glucose to glucose 6-phosphate. Symptoms of the disorder include hypoglycemic seizures, lactic acidosis, hyperuricemia, etc. Treatment with diet management is very effective.

Reactions and transport:
1. Transport: Phosphate [Endoplasmic Reticulum] => Phosphate [Cytosol]
2. Transport: Malic acid [Mitochondrial Matrix] + Oxoglutaric acid [Mitochondrial Intermembrane Space] => Malic acid [Mitochondrial Intermembrane Space] + Oxoglutaric acid [Mitochondrial Matrix]; transporter: Mitochondrial 2-oxoglutarate/malate carrier protein (SLC25A11)
3. NAD [Mitochondrion] + Malic acid [Mitochondrion] <=> Oxalacetic acid [Cytosol] + Hydrogen Ion [Cytosol] + NADH [Cytosol]; catalyst: Malate dehydrogenase, mitochondrial (MDH2) in Cytosol; EC 1.1.1.37
4. Oxalacetic acid + Guanosine triphosphate <=> Guanosine diphosphate + Carbon dioxide + Phosphoenolpyruvic acid; catalyst: Phosphoenolpyruvate carboxykinase, cytosolic [GTP] (PCK1); EC 4.1.1.32; in Cytosol
5. Transport: Phosphoenolpyruvic acid [Cytosol] => Phosphoenolpyruvic acid [Mitochondrial Matrix]
6. α-D-Glucose <=> β-D-Glucose; catalyst: Aldose 1-epimerase (GALM); EC 5.1.3.3; in Cytosol
7. Adenosine triphosphate + β-D-Glucose => Adenosine diphosphate + β-D-Glucose 6-phosphate; catalyst: Hexokinase-2 (HK2); EC 2.7.1.1; in Cytosol
8. β-D-Glucose 6-phosphate <=> Fructose 6-phosphate; catalyst: Glucose-6-phosphate isomerase (GPI); EC 5.3.1.9; in Cytosol
9. Fructose 6-phosphate <=> Glucose 6-phosphate; catalyst: Glucose-6-phosphate isomerase (GPI); EC 5.3.1.9; in Cytosol
10. Transport: Glucose 6-phosphate [Cytosol] => Glucose 6-phosphate [Endoplasmic Reticulum]; transporter: Glucose-6-phosphate translocase (SLC37A4)
11. Glucose 6-phosphate + Water <=> Phosphate + D-Glucose; catalyst: Glucose-6-phosphatase (G6PC1); EC 3.1.3.9; in Cytosol
12. Transport: D-Glucose [Cytosol] => D-Glucose; transporter: Solute carrier family 2, facilitated glucose transporter member 2 (SLC2A2)
13. Glucose 1-phosphate + Water => Phosphate + D-Glucose; catalyst: Glucose-6-phosphatase (G6PC1); EC 3.1.3.9; in Cytosol
14. Fructose 1,6-bisphosphate + Water => Phosphate + Fructose 6-phosphate; catalyst: Fructose-1,6-bisphosphatase 1 (FBP1); EC 3.1.3.11; in Cytosol
15. Fructose 1,6-bisphosphate <=> Dihydroxyacetone phosphate + D-Glyceraldehyde 3-phosphate; catalyst: Fructose-bisphosphate aldolase A (ALDOA); EC 4.1.2.13; in Cytosol
16. NAD + Phosphoric acid + D-Glyceraldehyde 3-phosphate <=> NADH + Glyceric acid 1,3-biphosphate; catalyst: Glyceraldehyde-3-phosphate dehydrogenase (GAPDH); in Cytosol
17. Glyceric acid 1,3-biphosphate <=> 2,3-Diphosphoglyceric acid; catalyst: Bisphosphoglycerate mutase (BPGM); in Cytosol
18. 2,3-Diphosphoglyceric acid + Water <=> Phosphate + 3-Phosphoglyceric acid; catalyst: Phosphoglycerate mutase 1 (PGAM1); in Cytosol
19. 3-Phosphoglyceric acid <=> 2-Phospho-D-glyceric acid; catalyst: Phosphoglycerate mutase 2 (PGAM2); in Cytosol
20. 2-Phospho-D-glyceric acid <=> Phosphoenolpyruvic acid + Water; catalyst: Alpha-enolase (ENO1); EC 4.2.1.11; in Cytosol
21. Adenosine triphosphate + 3-Phosphoglyceric acid => Adenosine diphosphate + Glyceric acid 1,3-biphosphate; catalyst: Pantothenate kinase 1 (PANK1); EC 2.7.1.33; in Cytosol
22. 2,3-Diphosphoglyceric acid + Water <=> Phosphate + 3-Phosphoglyceric acid; catalyst: Bisphosphoglycerate mutase (BPGM); in Cytosol
23. Dihydroxyacetone phosphate <=> D-Glyceraldehyde 3-phosphate; catalyst: Triosephosphate isomerase (TPI1); EC 5.3.1.1; in Cytosol
24. Glucose 1-phosphate <=> Glucose 6-phosphate; catalyst: Phosphoglucomutase-1 (PGM1); EC 5.4.2.2; in Cytosol
25. NAD + L-Lactic acid <=> Pyruvic acid + Hydrogen Ion + NADH; catalyst: L-lactate dehydrogenase A chain (LDHA); EC 1.1.1.27; in Cytosol
26. Transport: Pyruvic acid [Cytosol] => Pyruvic acid [Mitochondrial Matrix]; transporter: Mitochondrial pyruvate carrier 1 (MPC1)
27. Adenosine triphosphate + Hydrogen carbonate + Pyruvic acid => Adenosine diphosphate + Phosphate + Oxalacetic acid; catalyst: Pyruvate carboxylase, mitochondrial (PC); EC 6.4.1.1; in Mitochondrion
28. Adenosine triphosphate + α-D-Glucose => Glucose 6-phosphate + Adenosine diphosphate; catalyst: Hexokinase-2 (HK2); EC 2.7.1.1; in Cytosol

Linked pathways:
Thiamine Metabolism (SMP0000076) via D-Glyceraldehyde 3-phosphate, Phosphoenolpyruvic acid; Pentose Phosphate Pathway (SMP0000031) via D-Glucose, D-Glyceraldehyde 3-phosphate; Glycerolipid Metabolism (SMP0000039) via D-Glyceraldehyde 3-phosphate, 3-Phosphoglyceric acid; Galactose Metabolism (SMP0000043) via D-Glucose, D-Glyceraldehyde 3-phosphate; Alanine Metabolism (SMP0000055) via Pyruvic acid; Starch and Sucrose Metabolism (SMP0000058) via Glucose 1-phosphate; Aspartate Metabolism (SMP0000067) via Pyruvic acid; Fructose and Mannose Degradation (SMP0000064) via D-Glyceraldehyde 3-phosphate, Fructose 6-phosphate; Pyruvate Metabolism (SMP0000060) via Pyruvic acid; Phenylalanine and Tyrosine Metabolism (SMP0000008) via Phosphoenolpyruvic acid; Tyrosine Metabolism (SMP0000006) via Pyruvic acid; Nucleotide Sugars Metabolism (SMP0000010) via Glucose 1-phosphate; Propanoate Metabolism (SMP0000016) via L-Lactic acid; Pantothenate and CoA Biosynthesis (SMP0000027) via Pyruvic acid

Proteins:
Mitochondrial pyruvate carrier 1 (MPC1, Q9Y5U8); Phosphoglycerate mutase 2 (PGAM2, P15259); Phosphoglycerate mutase 1 (PGAM1, P18669); Bisphosphoglycerate mutase (BPGM, P07738); Glucose-6-phosphatase (G6PC1, P35575); Pyruvate carboxylase, mitochondrial (PC, P11498); Hexokinase-2 (HK2, P52789); Fructose-1,6-bisphosphatase 1 (FBP1, P09467); Glucose-6-phosphate isomerase (GPI, P06744); Glucose-6-phosphate translocase (SLC37A4, O43826); Glyceraldehyde-3-phosphate dehydrogenase (GAPDH, P04406); Aldose 1-epimerase (GALM, Q96C23); Phosphoenolpyruvate carboxykinase, cytosolic [GTP] (PCK1, P35558); Pantothenate kinase 1 (PANK1, Q8TE04); Solute carrier family 2, facilitated glucose transporter member 2 (SLC2A2, P11168); Triosephosphate isomerase (TPI1, P60174); Fructose-bisphosphate aldolase A (ALDOA, P04075); Malate dehydrogenase, mitochondrial (MDH2, P40926); L-lactate dehydrogenase A chain (LDHA, P00338); Alpha-enolase (ENO1, P06733); Phosphoglucomutase-1 (PGM1, P36871); Mitochondrial 2-oxoglutarate/malate carrier protein (SLC25A11, Q02978)

Metabolites:
2,3-Diphosphoglyceric acid; 2-Phospho-D-glyceric acid; 3-Phosphoglyceric acid; Adenosine diphosphate; Adenosine triphosphate; Carbon dioxide; D-Glucose; D-Glyceraldehyde 3-phosphate; Dihydroxyacetone phosphate; Fructose 1,6-bisphosphate; Fructose 6-phosphate; Glucose 1-phosphate; Glucose 6-phosphate; Glyceric acid 1,3-biphosphate; Guanosine diphosphate; Guanosine triphosphate; Hydrogen Ion; Hydrogen carbonate; L-Lactic acid; Malic acid; NAD; NADH; Oxalacetic acid; Oxoglutaric acid; Phosphate; Phosphoenolpyruvic acid; Phosphoric acid; Pyruvic acid; Water; α-D-Glucose; β-D-Glucose; β-D-Glucose 6-phosphate

References:
PMID 9332655, PMID 12754525, PMID 17403374, PMID 15744310, PMID 17609368, PMID 17347648, PMID 18036349, PMID 16679291, PMID 17646210, PMID 30589893, PMID 3399500, PMID 14702039